ZBTB34: pathway-derived functional interactions
Reactome functional interaction network. Organism: Homo sapiens.

ZBTB34 is acted on by [expression control] CTCF.